1-aminocyclopropanol
Homo sapiens, Comparative Toxicogenomics Database, MeSH C014318

Interactions in context:
- [1-aminocyclopropanol analog results in decreased activity of ALDH2 protein] which results in decreased metabolism of Nitroglycerin (PMID 18272654)
